Regulator: KLF14
Type: protein
Organism: Homo sapiens
Identifier: Q8TD94
Protein name: Krueppel-like factor 14

Targets:
1. KLF14 increases the expression of SPHK1 by transcriptional regulation. PMID 24759103
2. KLF14 represses the expression of TGFBR2 by transcriptional regulation (indirect). PMID 19088080